Schematic Model Illustrating the Potential Role of JA Signaling Pathways in Modulating the Magnitude of O3-Induced, SA-Mediated Responses.Both SA and JA signaling pathways are activated in response to O3 exposure
Jasmonic Acid Signaling Modulates Ozone-Induced Hypersensitive Cell Death. Mulpuri V. Rao, et al. Plant Cell. 2000 Sep;12(9):1633-1647. PMC149075, F9

Schematic Model Illustrating the Potential Role of JA Signaling Pathways in Modulating the Magnitude of O3-Induced, SA-Mediated Responses.Both SA and JA signaling pathways are activated in response to O3 exposure. JA signaling can attenuate the magnitude of the O3-induced oxidative burst (upstream of SA accumulation; step 1) and SA-mediated HR cell death pathway (downstream of SA accumulation; step 2). Therefore, plant resistance to oxidative stress stimuli is dependent on SA and JA signaling pathways that then act antagonistically; this allows plants to modulate the relative amount of SA- and JA-inducible defenses, including cell death, as a function of time in response to a specific stress.

Automatic matches of the figure's words to Homo sapiens gene names (unchecked): TMEM37
